MNXR110633: R06908

Reaction: succinyl-CoA + H(+) + 2-naphthoyl-CoA = CoA + Naphthyl-2-oxomethyl-succinyl-CoA
Mass and charge balanced.
Compounds:
- succinyl-CoA (MNXM1104774; chebi:57292), C25H35N7O19P3S, charge -5, SMILES CC(C)(COP(=O)([O-])OP(=O)([O-])OC[C@H]1O[C@@H](N2C=NC3=C2N=CN=C3N)[C@H](O)[C@@H]1OP(=O)([O-])[O-])[C@@H](O)C(=O)NCCC(=O)NCCSC(=O)CCC(=O)[O-]
- H(+) (MNXM1; mnx:PROTON), H, charge 1, SMILES [H+]
- 2-naphthoyl-CoA (MNXM739358; chebi:34300), C32H42N7O17P3S, charge 0, SMILES CC(C)(COP(=O)(O)OP(=O)(O)OC[C@H]1O[C@@H](N2C=NC3=C2N=CN=C3N)[C@H](O)[C@@H]1OP(=O)(O)O)[C@@H](O)C(=O)NCCC(=O)NCCSC(=O)C1=CC2=C(C=CC=C2)C=C1
- CoA (MNXM727276; chebi:57287), C21H32N7O16P3S, charge -4, SMILES CC(C)(COP(=O)([O-])OP(=O)([O-])OC[C@H]1O[C@@H](N2C=NC3=C2N=CN=C3N)[C@H](O)[C@@H]1OP(=O)([O-])[O-])[C@@H](O)C(=O)NCCC(=O)NCCS
- Naphthyl-2-oxomethyl-succinyl-CoA (MNXM740066; keggC:C14119), C36H46N7O20P3S, charge 0, SMILES CC(C)(COP(=O)(O)OP(=O)(O)OC[C@H]1O[C@@H](N2C=NC3=C2N=CN=C3N)[C@H](O)[C@@H]1OP(=O)(O)O)[C@@H](O)C(=O)NCCC(=O)NCCSC(=O)C(CC(=O)O)C(=O)C1=CC2=C(C=CC=C2)C=C1
EC numbers: 2.3.1.-

The same reaction in each source database:
- KEGG R06908: Naphthyl-2-oxomethyl-succinyl-CoA + CoA <=> 2-Naphthoyl-CoA + Succinyl-CoA
- ModelSEED rxn04717 (R06908): CoA + Naphthyl-2-oxomethyl-succinyl-CoA = Succinyl-CoA + 2-Naphthoyl-CoA
- ModelSEED rxn32361 (rxn917_v): CoA + Naphthyl-2-oxomethyl-succinyl-CoA = Succinyl-CoA + 2-Naphthoyl-CoA
